FOXJ2 (forkhead box J2)
Signalling relations curated in SPIKE. Organism: Homo sapiens.

Upstream: ATR regulates (effect not stated) FOXJ2 by phosphorylation. Stokes et al (Comb Lab) [Stokes 2007, PMID 18077418]
Upstream: ATM regulates (effect not stated) FOXJ2 by phosphorylation [Matsuoka 2007, PMID 17525332]